Organism: Escherichia coli K-12
EC: 4.2.1.9
Copies in the complex: 2

Function:
Involved in metabolic process. 2,3-dihydroxy-3-methylbutanoate = 3-methyl-2- oxobutanoate + H(2)O.

Reactions catalysed:
(R)-2,3-Dihydroxy-isovalerate => Water + Isovaleric acid
(R) 2,3-Dihydroxy-3-methylvalerate => Water + 3-Methyl-2-oxovaleric acid
2,3-Dihydroxyisovaleric acid <=> 2 α-Ketoisovaleric acid + Water

Enzyme or complex: dihydroxy acid dehydratase (Dihydroxy-acid dehydratase, ilvD, UniProt P05791)